Pathway figure: Signaling-associated condensates that may form in the Wnt/Beta-catenin signaling pathway
Paper: Protein phase separation and its role in tumorigenesis. Shan Jiang, et al. eLife. 2020;9:e60264. PMC7609067, F5

Caption: (Left) Wnt signaling triggers the assembly of 2D membrane clusters containing the receptors Frizzled and LRP as well as Dvl, Axin, and other components of destruction complex, thus disrupting destruction complex regulating degradation of β-catenin. Consequently, β-catenin accumulates and enters the nucleus, where it may localize to condensates at super-enhancers to elicit the transcription of target genes. (Right) In the absence of a Wnt ligand, Axin, and APC assemble into a destruction complex condensate that recruits kinases such as GSK3 and casein kinase I (CKI). This in turn promotes phosphorylation of β-catenin and subsequent ubiquitin-mediated degradation of β-catenin by the proteasome. Ubiquitination of phosphorylated β-catenin is mediated by the ubiquitin ligase SCFβTrCP.
